STMN2: pathway-derived functional interactions
Reactome functional interaction network. Organism: Homo sapiens.

- STMN2 is functionally linked, without direction, to [same complex, shared input] RND1.